Polycomb repressive complex 2.1,EZH2-RBBP7-PCL3-PALI1 variant
Organism: Homo sapiens
Complex Portal accession: CPX-2316
Also called: ESC/E(Z) complex; PRC2.1 complex

Histone-lysine N-methyltransferase which trimethylates Lys-10 (H3K9me3) and Lys-28 on histone H3 (H3K27me3) leading to transcriptional silencing of genes critical for development and stem cell differentiation. Also mediates mono and dimethylation of H3K27. PRC2 is preferably targeted to CpG islands in cells. EZH2, rather than EZH1, appears to be the main PRC2 methyltransferase and is responsible for the deposition of most H3K27me3 marks.

Properties: The core of PRC2 is organized into an upper catalytic lobe comprised of EZH1/2, EED, and the C-terminus of SUZ12, and a lower regulatory lobe containing RBBP4/7 and the N-terminus of SUZ12.

Gene Ontology: negative regulation of transcription by RNA polymerase II (GO:0000122); nucleus (GO:0005634); heterochromatin formation (GO:0031507); ESC/E(Z) complex (GO:0035098); histone methyltransferase activity (H3-K27 specific) (GO:0046976)

Components:
- EED (Polycomb protein EED, UniProt O75530)
- SUZ12 (Polycomb protein SUZ12, UniProt Q15022)
- EZH2 (Histone-lysine N-methyltransferase EZH2, UniProt Q15910)
- RBBP7 (Histone-binding protein RBBP7, UniProt Q16576)
- PHF19 (PHD finger protein 19, UniProt Q5T6S3)
- LCOR (Ligand-dependent corepressor, UniProt Q96JN0)

EC: 2.1.1.356
Rhea reactions: RHEA:60292
Reactome: R-HSA-5084089
PDB structures: 5H24, 5WG6, 6LO2, 6U4Y, 7QJU, 5H25, 5H19, 5H15, 5GSA, 5H14, 5H17
Evidence: biological system reconstruction evidence based on inference from background scientific knowledge used in manual assertion (ECO:0005547)
References: PMID 33514705, PMID 35800061